Relations of Homo sapiens RWDD2A in Comparative Toxicogenomics Database, through Pathway Commons
Gene-to-gene relations here were derived automatically, often by joining two papers through a shared chemical. They need not mean that one gene acts on the other.

RWDD2A has its expression controlled by NOG [PMID 27188386]; PPARA [PMID 19710929].
RWDD2A is affected by (-)-epigallocatechin 3-gallate [PMID 22079256]; 17beta-estradiol [PMID 31614463]; 2,2',4,4'-Tetrabromodiphenyl ether [PMID 19095052]; Lactic Acid [PMID 30851411]; Resveratrol [PMID 23557933]; aflatoxin B1 [PMID 22100608]; bisphenol A [PMID 31715268]; copper(II) sulfate [PMID 19549813]; cyclosporin A [PMID 20106945, 25562108, 27989131]; dicrotophos [PMID 28302478]; dorsomorphin [PMID 27188386]; hydrogen peroxide [PMID 20044591]; iron dichloride [PMID 35984750]; leflunomide [PMID 28988120]; methylmercury chloride [PMID 28001369]; phenylmercury acetate [PMID 26272509, 27188386]; pirinixic acid [PMID 19710929]; potassium chromate [PMID 22079256]; quercetin [PMID 21632981]; sodium arsenite [PMID 34032870]; temozolomide [PMID 31758290]; trichostatin A [PMID 24935251, 26272509, 27188386]; tunicamycin [PMID 22378314]; valproic acid [PMID 23179753, 24383497, 25979313, 26272509, 27188386, 28001369 and 1 more].